Kinetic measurements of one enzymatic reaction
Homo sapiens: DNA-(apurinic or apyrimidinic site) lyase (EC 4.2.99.18), NTHL1 (P78549). Source: Excision of products of oxidative DNA base damage by human NTH1 protein (PMID 9890904).
  - forward direction; rate law Michaelis-Menten; recombinant; pH 7.4, 37 °C; kcat 0.0001683 ± 1.167e-05 s^-1, kcat/Km(DNA containing 5-hydroxy-6-hydrothymine) 455 ± 35 M^-1 s^-1, Km(DNA containing 5-hydroxy-6-hydrothymine) 3.71e-07 ± 4.5e-08 M, concentration(DNA containing 5-hydroxy-6-hydrothymine) 0.9091 mg/ml, concentration(unknown compound) 4.52e-07 M

Reaction: DNA containing 5-hydroxy-6-hydrothymine <-> DNA + 5-Hydroxy-6-hydrothymine (SABIO-RK)